# E3 ubiquitin-protein ligase HERC1
KEGG ortholog K10594
Symbol: HERC1
EC: 2.3.2.26

Pathways:
  Ubiquitin mediated proteolysis (map04120)

Genes in model organisms:
  Homo sapiens (human): HERC1
  Mus musculus (house mouse): Herc1
  Rattus norvegicus (rat): Herc1
  Danio rerio (zebrafish): herc1, 567670
